MNXR173061: reaction in the MetaNetX namespace

Reaction: 3-cyano-L-alanine (MNXM1105116) + hydrogen sulfide (MNXM1366460) = cyanide (MNXM1107738) + L-cysteine (MNXM738068)
Mass and charge balanced.
Compounds:
- 3-cyano-L-alanine (MNXM1105116; chebi:77860), C4H6N2O2, charge 0, SMILES N#CC[C@H]([NH3+])C(=O)[O-]
- hydrogen sulfide (MNXM1366460; chebi:29919), HS, charge -1, SMILES [H][S-]
- cyanide (MNXM1107738; chebi:17514), CN, charge -1, SMILES [C-]#N
- L-cysteine (MNXM738068; chebi:35235), C3H7NO2S, charge 0, SMILES [NH3+][C@@H](CS)C(=O)[O-]
EC numbers: 2.5.1.47 (cysteine synthase); 4.4.1.9 (L-3-cyanoalanine synthase)

The same reaction in each source database:
- SABIO-RK 8566: L-Cysteine + Cyanide = Hydrogen sulfide + 3-Cyano-L-alanine
